Organism: Homo sapiens
Source: HGNC, mainclass

Members (9):
DOC2A, DOC2B, RPH3A, SYTL1, SYTL2, SYTL3, SYTL4, SYTL5, TC2N

Category: Synaptotagmin like tandem C2 proteins